Regulated operon: lytT
Organism: Bacillus subtilis 168
Source: DBTBS 4.1

Genes
Genes Synonyms Direction Genome position Function COG ID
lytT
- 2955783..2956508 COG3279KT

Operon evidence: Genome analysis
Reference: Wipat A, et al. (1996)

Promoters

No Data

Terminator

Terminator sequence Absolute position Position from stop codon Free energy [kcal/mol] Downstream of
AAAAAGCTGCTCCATATTTGATGGGCGGCTTTTTGCATTTCAGC
     >>>>>>>>>>     <<<<<<<<<
2955775..2955798
-15..8
-15.3
lytT
